Reaction: tetramycolyl-hexaarabinoside--tdm1--tdm3--tre---Mtb (MNXM13017) + 2 H2O (WATER) = alpha,alpha-trehalose (MNXM1364185) + trehalose-dimycolate--alpha-mycolate--ketomycolate-tdm3 (MNXM7830) + trehalose-dimycolate--alpha-mycolate--methoxymycolate-tdm1 (MNXM7831)
Not balanced or not checked.

The same reaction in each source database:
- ModelSEED: TRHL + trehalose-dimycolate--alpha-mycolate--methoxymycolate-tdm1 + trehalose-dimycolate--alpha-mycolate--ketomycolate-tdm3 = 2 H2O + tetramycolyl-hexaarabinoside--tdm1--tdm3--tre---Mtb

Names: tetra-mycolyl-hexaarabinose-synthesis; TMHAS2

Source identifiers: ModelSEED rxn13538
MetaNetX MNXR137579
